EC 2.5.1.47: cysteine synthase (BRENDA) (part 3 of 14)
Reaction: O-acetyl-L-serine + hydrogen sulfide = L-cysteine + acetate

Substrates and products:
- activity of the enzyme bound to serine acetyltransferase is lower than that of the free enzyme; Escherichia coli [Mino 2000]
- beta-substituted alanines, low activity; Spinacia oleracea, Brassica juncea, Citrullus lanatus subsp. vulgaris [Murakoshi 1985, Ikegami 1988a, Ikegami 1988b]
- enzyme additionally catalyzes synthesis of mimosine, reaction of EC 2.5.1.52. The apparent kcat for Cys production is over sixfold higher than mimosine synthesis and the apparent Km is 3.7 times lower; Leucaena leucocephala [Harun-Ur-Rashid 2020]
- enzyme additionally catalyzes the formation of O-ureido-L-serine from O-acetyl-L-serine and hydroxyurea, reaction of EC 2.6.99.3. The kcat/Km value of DcsD for L-cysteine synthesis is 80fold higher than that for O-ureido-L-serine synthesis; Streptomyces lavendulae, Streptomyces lavendulae ATCC 11924 [Uda 2015]
- enzyme is specific for synthesis of cysteine, no synthesis of mimosine; Mimosa pudica [Harun-Ur-Rashid 2018]
- enzyme is unable to synthesize mimosine, reaction of EC 2.5.1.52; Leucaena leucocephala [Harun-Ur-Rashid 2020]
- isoenzyme 1 and 2 have different substrate specificities towards various beta-substituted L-Cys; Allium tuberosum [Ikegami 1993]
- no substrate: L-serine; Bacillus anthracis [Devi 2017]
- no substrate: L-serine, L-homoserine, O-acetyl-L-homoserine, L-alanine, L-homocysteine; Geobacillus stearothermophilus [Omura 2003]
- no substrate: L-serine, O-propionyl-L-serine, L-alanine, glycine; Geobacillus stearothermophilus [Saavedra 2004]
- no substrates: serine, phosphoserine, O-succinylhomoserine, thiosulfate; Lacticaseibacillus casei [Bogicevic 2012]
- no synthesis of mimosine. The enzyme is specific for cysteine synthesis. The recombinant enzyme is active with or without the leader peptide; Leucaena leucocephala [Yafuso 2014]
- preferred state of sulfide is hydrogen sulfide; Arabidopsis thaliana [Wirtz 2004]
- protein predominately catalyzes the synthesis but not the degradation of cysteine. The L-cysteine desulfhydrase reaction may be a side reaction; Oryza sativa Japonica Group [Shen 2019]
- several nucleophiles may stimulate sulfide formation; Escherichia coli [Flint 1996]
- the binding free energy of 400 pentapeptides, MNXXI, interacting with the HiOASS-A active site using a combined docking-scoring procedure based on GOLD and HINTare examined. The free energy prediction is verified by the experimental determination of the binding affinity of 14 of these pentapeptides, selected for spanning a large range of predicted binding affinity and presenting charged, polar, or apolar residues at mutation sites; Haemophilus influenzae [Salsi 2010b]
- the enzyme also catalyzes the reaction of EC 2.5.1.65, O-phosphoserine hydrolase; Aeropyrum pernix [Nakamura 2012]
- 2 L-cysteine -> (2R,2'R)-3,3'-sulfanediylbis(2-aminopropanoic acid) + H2S; Lactiplantibacillus plantarum [Matoba 2017]
- 3-chloro-L-alanine + NaHS -> L-cysteine + ? (beta-replacement reaction, enzyme can be induced by 3-chloro-L-alanine); Lysinibacillus sphaericus [Nagasawa 1985]
- 5-thio-2-nitrobenzoate + O-acetyl-L-serine -> acetate + ?; Salmonella enterica subsp. enterica serovar Typhimurium [Guan 2009]
- beta-chloro-L-alanine + 2-nitro-5-thiobenzoate -> ?; Geobacillus stearothermophilus [Saavedra 2004]
- chloroalanine + sulfide <=> cysteine + chloride (3-6% of the activity of the cysteine synthase reaction); Spinacia oleracea [Warrilow 2000]
- chloroalanine + sulfide <=> cysteine + chloride (beta-chloroalanine, 6% of the activity with O-acetyl-L-Ser); Thermus thermophilus, Thermus thermophilus HB8 / ATCC 27634 / DSM 579 [Mizuno 2002]
- cyanide + cysteine -> beta-cyanoalanine + sulfide; Solanum tuberosum [Maruyama 2001]
- cysteine + CN- -> cyanoalanine + H2S; Xanthium pennsylvanicum [Maruyama 1998]
- cysteine + CN- -> cyanoalanine + H2S (product: H2S i.e. bisulfide); Spinacia oleracea [Warrilow 2000]
- L-Cys + acetate <=> O-acetyl-L-Ser + H2S; Escherichia coli, Salmonella enterica subsp. enterica serovar Typhimurium [Flint 1996, Kredich 1971]
- L-Cys + acetate <=> O-acetyl-L-Ser + H2S (equilibrium constant); Salmonella enterica subsp. enterica serovar Typhimurium [Becker 1969]
- L-Cys + dithiothreitol -> beta-cyanoalanine + H2S; Lacticaseibacillus casei [Bogicevic 2012]
- L-cysteine + cyanide -> cyanoalanine + H2S; Geobacillus stearothermophilus [Omura 2003]
- L-cysteine + dithiothreitol -> S-(2,3-hydroxy-4-thiobutyl)-L-cysteine + H2S; Aeropyrum pernix, Arabidopsis sp. [Mino 2003a, Burandt 2002]
- L-cysteine + H2O -> L-serine + H2S; Bacillus anthracis [Devi 2017]
- L-cysteine + L-cysteine -> L-lanthionine + H2S (preferred reaction); Fusobacterium nucleatum subsp. nucleatum, Fusobacterium nucleatum subsp. nucleatum ATCC 25586 [Mothersole 2019]
- L-cysteine + L-homocysteine -> L-cystathionine + H2S; Bacillus anthracis, Lactiplantibacillus plantarum [Devi 2017, Matoba 2017]
- L-homocysteine + L-serine -> L-cystathionine + H2O; Aeropyrum pernix [Mino 2003a]
- L-homoserine + sulfide -> ? (1.6% of the activity with O-acetyl-L-serine); Thermus thermophilus [Mizuno 2002]
- monofluoralanine + H2S -> ?; Salmonella enterica subsp. enterica serovar Typhimurium [Franko 2018]
- NaN3 + O-acetyl-Ser -> beta-azidoalanine + sodium acetate (product: mutagenic); Escherichia coli [Owais 1990]
- NaN3 + O-acetyl-Ser -> beta-azidoalanine + sodium acetate (product: mutagenic in Salmonella typhimurium); Hordeum vulgare [Rosichan 1983]
- O-acetyl-L-Ser + 1,2,3,4-tetrazole -> ?; Escherichia coli [Zhao 2006]
- O-acetyl-L-Ser + 1,2,3-benzotriazole -> ? (weak activity); Escherichia coli [Zhao 2006]
- O-acetyl-L-Ser + 1,2,4-triazole -> ?; Escherichia coli [Zhao 2006]
- O-acetyl-L-Ser + 1-propanethiol -> ?; Escherichia coli [Zhao 2006]
- O-acetyl-L-Ser + 2-propene-1-thiol -> S-allyl-L-cysteine + ? (18% of activity with sulfide); Spinacia oleracea, Brassica juncea [Murakoshi 1985, Ikegami 1988a]
- O-acetyl-L-Ser + 2-propene-1-thiol -> S-allyl-L-cysteine + ? (2.6% and 6.8% of the activity with sulfide, isoenzyme 1 and 2, respectively); Pisum sativum [Ikegami 1987]
- O-acetyl-L-Ser + 2-propene-1-thiol -> S-allyl-L-cysteine + ? (6.2% of the activity with sulfide, isoenzyme 2); Citrullus lanatus subsp. vulgaris [Ikegami 1988b]
- O-acetyl-L-Ser + 3-mercapto-1,2,4-triazole -> ?; Escherichia coli [Zhao 2006]
- O-acetyl-L-Ser + 5-mercapto-2-nitrobenzoate -> S-(3-carboxy-4-nitrophenyl)-L-cysteine + ?; Salmonella enterica subsp. enterica serovar Typhimurium [Tai 1993]
- O-acetyl-L-Ser + benzenethiol -> L-cys + benzylacetate; Escherichia coli [Zhao 2006]
- O-acetyl-L-Ser + cysteamine -> ? (weak activity); Escherichia coli [Zhao 2006]
- O-acetyl-L-Ser + H2S -> L-Cys + acetate; Spinacia oleracea, Arabidopsis thaliana, Enterobacter sp., Enterobacter sp. 10-1, Salmonella enterica subsp. enterica serovar Typhimurium, Brassica juncea, Citrullus lanatus subsp. vulgaris, Pisum sativum, Escherichia coli, Thermus thermophilus, Thermus thermophilus HB8 / ATCC 27634 / DSM 579, Methanosarcina thermophila, Aeropyrum pernix, Arabidopsis sp., Solanum tuberosum, Mycobacterium tuberculosis, Oryza sativa, Lacticaseibacillus casei, Leishmania donovani, Oryza sativa Japonica Group [Noji 2002, Yanase 1982a, Nakamura 1984, Murakoshi 1985, Ikegami 1988a, Ikegami 1988b, Ikegami 1987, Romero 2001, Tai 2001, Mino 2000, Mizuno 2002, Borup 2000a, Mino 2003a, Borup 2000b, Burandt 2002, Maruyama 2001, Bettati 2000, Daum 2003, Schnell 2007, Meerak 2006, Zhao 2006, Bogicevic 2012, Singh 2016, Franko 2018, Shen 2019]
- O-acetyl-L-Ser + H2S -> L-Cys + acetate (the second half of the OASS-A reaction is limited by the conformational change needed to open the active site and release the amino acid product. No quinonoid or geminal-diamine intermediates are detected. The amino acid external Schiff base of the enzyme is found to be very stable when the reaction is run in D2O); Salmonella enterica subsp. enterica serovar Typhimurium [Rabeh 2005]
- O-acetyl-L-Ser + H2S -> L-Cys + acetate (yeast two-hybrid system for screening of a cDNA library of Nicotiana plumbaginifolia for clones encoding plant proteins interacting with two proteins of Escherichia coli: serine acetyltransferase (SAT, the product of cysE gene) and O-acetylserine (thiol) lyase A, also termed cysteine synthase (OASTL-A, the product of cysK gene). Two plant cDNA clones are identified when using the cysE gene as a bait); Nicotiana plumbaginifolia [Liszewska 2005]
- O-acetyl-L-Ser + H2S <=> L-Cys + acetate; Escherichia coli, Salmonella enterica subsp. enterica serovar Typhimurium, Spinacia oleracea, Trichomonas vaginalis [Flint 1996, Kredich 1971, Warrilow 2000, Westrop 2006]
- O-acetyl-L-Ser + H2S <=> L-Cys + acetate (equilibrium constant); Salmonella enterica subsp. enterica serovar Typhimurium [Becker 1969]
- O-acetyl-L-Ser + hydrogen sulfide -> L-Cys + acetate; Oryza sativa Japonica Group, Mimosa pudica, Leucaena leucocephala [Wang 2020, Harun-Ur-Rashid 2018, Harun-Ur-Rashid 2020]
- O-acetyl-L-Ser + mercaptoacetic acid -> S-carboxymethyl-L-cysteine (2.2% of activity with sulfide, isoenzyme 1 and 2); Citrullus lanatus subsp. vulgaris [Ikegami 1988b]
- O-acetyl-L-Ser + mercaptoacetic acid -> S-carboxymethyl-L-cysteine (2.3% and 1.6% of activity with sulfide, isoenzymes 1 and 2, respectively); Pisum sativum [Ikegami 1987]
- O-acetyl-L-Ser + mercaptoacetic acid -> S-carboxymethyl-L-cysteine (2.5% of activity with sulfide); Spinacia oleracea [Murakoshi 1985]
- O-acetyl-L-Ser + mercaptoacetic acid -> S-carboxymethyl-L-cysteine (6.1% of activity with sulfide); Brassica juncea [Ikegami 1988a]
- O-acetyl-L-Ser + methyl mercaptan -> S-methylcysteine + acetate; Salmonella enterica subsp. enterica serovar Typhimurium [Nakamura 1984]
- O-acetyl-L-Ser + methyl mercaptan -> S-methylcysteine + acetate (21.5% and 77% of activity with sulfide, isoenzymes 1 and 2, respectively); Citrullus lanatus subsp. vulgaris [Ikegami 1988b]
- O-acetyl-L-Ser + methyl mercaptan -> S-methylcysteine + acetate (32% of activity with sulfide); Spinacia oleracea [Murakoshi 1985]
- O-acetyl-L-Ser + methyl mercaptan -> S-methylcysteine + acetate (4% and 1% of activity with sulfide, isoenzymes 1 and 2, respectively); Pisum sativum [Ikegami 1987]
- O-acetyl-L-Ser + methyl mercaptan => S-methylcysteine + acetate; Saccharomyces cerevisiae, Neurospora crassa, Brassica rapa [Thompson 1968]
- O-acetyl-L-Ser + methyl mercaptan => S-methylcysteine + acetate (product: product identification uncertain); Salmonella enterica subsp. enterica serovar Typhimurium [Kredich 1971]
- O-acetyl-L-Ser + NaCN -> beta-cyanoalanine + sodium acetate; Enterobacter sp., Enterobacter sp. 10-1 [Yanase 1982a, Yanase 1982b]
- O-acetyl-L-Ser + NaCN -> beta-cyanoalanine + sodium acetate (12.3% of activity with sulfide); Brassica juncea [Ikegami 1988a]
- O-acetyl-L-Ser + NaCN -> beta-cyanoalanine + sodium acetate (6.84% and 7.64% of activity with sulfide, isoenzymes 1 and 2, respectively); Allium tuberosum [Ikegami 1993]
- O-acetyl-L-Ser + pyrazole -> ? (weak activity); Escherichia coli [Zhao 2006]
- O-acetyl-L-Ser + sodium azide -> ? (weak activity); Escherichia coli [Zhao 2006]
- O-acetyl-L-Ser + sodium thiosulfate -> ?; Escherichia coli [Zhao 2006]
- O-acetyl-L-Ser + thiosulfate -> S-sulfocysteine + sodium acetate; Salmonella enterica subsp. enterica serovar Typhimurium, Aeropyrum pernix [Nakamura 1984, Mino 2003a]
- O-acetyl-L-serine + 5-thio-2-nitrobenzoate -> ? + acetate; Salmonella enterica subsp. enterica serovar Typhimurium, Salmonella enterica subsp. enterica serovar Typhimurium DW378, Escherichia coli [Tai 2008a, Tai 2008b, Zocher 2007]
- O-acetyl-L-serine + H2O -> pyruvate + acetate + NH3; Lactiplantibacillus plantarum [Matoba 2017]
- O-acetyl-L-serine + H2S -> L-cysteine + acetic acid; Bacillus anthracis [Devi 2017]
- O-acetyl-L-serine + hydrogen sulfide -> L-cysteine + acetate (residue Arg210 near the entrance of the active site and is important for O-acetyl-L-serine substrate recognition); Escherichia coli, Escherichia coli W3110 / ATCC 27325 [Nakamura 2015]
- O-acetyl-L-serine + hydrogen sulfide -> L-cysteine + acetate (the enzyme prefers sulfide as the second substrate, followed by hydroxyurea, L-homocysteine, and thiosulfate. The enzyme catalyzes the reaction with O-acetyl-L-serine and hydroxyurea with 80fold lower catalytic efficiency); Streptomyces lavendulae, Streptomyces lavendulae ATCC 11924 [Uda 2013]
- O-acetyl-L-serine + L-homocysteine -> cystathionine + acetate; Lactiplantibacillus plantarum [Matoba 2017]
- O-acetyl-L-serine + L-homocysteine -> cystathionine + acetate (the enzyme prefers sulfide as the second substrate, followed by hydroxyurea, L-homocysteine, and thiosulfate); Streptomyces lavendulae, Streptomyces lavendulae ATCC 11924 [Uda 2013]
- O-acetyl-L-serine + sulfide -> L-Cys + acetate; Glycine max [Zhang 2008b]
- O-acetyl-L-serine + thiosulfate -> S-sulfo-L-cysteine + acetate; Arabidopsis thaliana [Bermudez 2010]
- O-acetyl-L-serine + thiosulfate -> S-sulfo-L-cysteine + acetate (the enzyme prefers sulfide as the second substrate, followed by hydroxyurea, L-homocysteine, and thiosulfate); Streptomyces lavendulae, Streptomyces lavendulae ATCC 11924 [Uda 2013]
- O-acetyl-L-serine + thiosulfate -> S-sulfo-L-cysteine + acetate + H+; Salmonella enterica subsp. enterica serovar Typhimurium [Nakamura 1984]
- O-acetyl-L-serine -> L-cysteine + acetate; Paracoccus denitrificans, Xanthium pennsylvanicum, Arabidopsis thaliana, Salmonella enterica subsp. enterica serovar Typhimurium, Triticum aestivum, Pisum sativum, Trifolium repens, Synechococcus sp., Synechococcus sp. 6301, Allochromatium vinosum, Enterobacter sp., Enterobacter sp. 10-1, Rhodocyclus tenuis, Spinacia oleracea, Brassica juncea, Citrullus lanatus subsp. vulgaris, Chlamydomonas reinhardtii, Penicillium chrysogenum, Capsicum annuum, Escherichia coli, Thermus thermophilus, Aeropyrum pernix, Methanosarcina thermophila, Solanum tuberosum, Trichomonas vaginalis, Streptomyces lavendulae, Streptomyces lavendulae ATCC 11924, Bacillus anthracis, Lactiplantibacillus plantarum [Burnell 1977, Maruyama 1998, Droux 1998, Kredich 1971, Ascano 1977, Hock Ng 1978, Diessner 1981, Hensel 1981, Yanase 1982b, Hensel 1983, Nakamura 1984, Murakoshi 1985, Ikegami 1988a, Ikegami 1988b, Ikegami 1987, Leon 1953, Ostergaard 1998, Yamaguchi 1995, Leon 1991, Roemer 1992, Yamaguchi 1998, Droux 1992, Mino 2000, Mizuno 2002, Mino 2003a]
- O-acetyl-L-serine -> L-cysteine + acetate; further papers [Borup 2000b, Maruyama 2001, Westrop 2006, Uda 2015, Devi 2017, Matoba 2017]
- O-acetyl-L-serine => L-cysteine + acetate; Fusobacterium nucleatum subsp. nucleatum, Fusobacterium nucleatum subsp. nucleatum ATCC 25586 [Mothersole 2019]
- O-acetyl-Ser + selenide -> selenocysteine + acetate (maximal 40% rate of cysteine synthesis); Paracoccus denitrificans [Burnell 1977]
- O-acetylhomoserine + H2S -> homocysteine + ?; Saccharomyces cerevisiae [Yamagata 1974]
- O-acetylhomoserine + H2S -> homocysteine + ? (2.4% of the activity with O-acetyl-L-Ser); Thermus thermophilus, Thermus thermophilus HB8 / ATCC 27634 / DSM 579 [Mizuno 2002]
- O-acetylhomoserine + H2S -> homocysteine + ? (not, low molecular weight enzyme); Saccharomyces cerevisiae [Yamagata 1980]
- O-diazoacetyl-L-serine + sulfide -> ? (44% of the activity with O-acetyl-Ser); Thermus thermophilus, Thermus thermophilus HB8 / ATCC 27634 / DSM 579 [Mizuno 2002]
- O-phosphoserine + H2S -> L-Cys + phosphate; Trichomonas vaginalis [Westrop 2006]
- O-succinyl-L-homoserine + sulfide -> ? (3.6% of the activity with O-acetyl-L-serine); Thermus thermophilus, Thermus thermophilus HB8 / ATCC 27634 / DSM 579 [Mizuno 2002]
- O3-acetyl-L-serine + 2-nitro-5-thiobenzoate -> ?; Geobacillus stearothermophilus, Salmonella enterica subsp. enterica serovar Typhimurium [Saavedra 2004, Campanini 2003]
- O3-acetyl-L-serine + 5-thio-2-nitrobenzoate -> ? + acetate; Salmonella enterica subsp. enterica serovar Typhimurium, Salmonella enterica subsp. enterica serovar Typhimurium DW378 [Tai 2008a, Tai 2008b, Guan 2009]
- O3-acetyl-L-serine + benzylmercaptan -> S-benzyl-L-cysteine + acetate; Geobacillus stearothermophilus [Omura 2003]
- O3-acetyl-L-serine + cyanide -> beta-cyano-L-alanine + acetate; Geobacillus stearothermophilus [Omura 2003]
- O3-acetyl-L-serine + ethylmercaptan -> S-ethyl-L-cysteine + acetate; Geobacillus stearothermophilus [Omura 2003]
- O3-acetyl-L-serine + hydrogen sulfide -> L-cysteine + acetate; Arabidopsis thaliana, Aeropyrum pernix [Wirtz 2004, Nakamura 2012]
- O3-acetyl-L-serine + hydrogen sulfide -> L-cysteine + acetate (970% of the activity with cyanide); Geobacillus stearothermophilus [Omura 2003]
- O3-acetyl-L-serine + hydrogensulfide -> L-cysteine + acetate; Arabidopsis thaliana [Bonner 2005]
- O3-acetyl-L-serine + methylmercaptan -> S-methyl-L-cysteine + acetate; Geobacillus stearothermophilus [Omura 2003]
- O3-acetyl-L-serine + phenol -> O-phenyl-L-serine + acetate; Geobacillus stearothermophilus [Omura 2003]
- O3-acetyl-L-serine + phenylmercaptan -> S-phenyl-L-cysteine + acetate; Geobacillus stearothermophilus [Omura 2003]
- O3-acetyl-L-serine + propylmercaptan -> S-propyl-L-cysteine + acetate; Geobacillus stearothermophilus [Omura 2003]
- O3-acetyl-L-serine + sulfide -> L-cysteine + acetate; Corynebacterium glutamicum [Wada 2004]
- O3-acetyl-L-serine -> alpha-aminoacrylate (product: in absence of S2- and at 50°C, not below); Geobacillus stearothermophilus [Saavedra 2004]
- Ser + sulfide -> ? (1.8% of the activity with O-acetyl-L-serine); Thermus thermophilus [Mizuno 2002]

References:
[Flint 1996] Flint, D.H.; Tuminello, J.F.; Miller, T.J. Studies on the synthesis of the Fe-S cluster of dihydroxy-acid dehydratase in escherichia coli crude extract. Isolation of O-acetylserine sulfhydrylases A and B and beta-cystathionase based on their ability to mobilize sulfur from cysteine and to participate in Fe-S cluster synthesis (1996), J. Biol. Chem., 271, 16053-16067.
[Burnell 1977] Burnell, J.N.; Whatley, F.R. Sulphur metabolism in Paracoccus denitrificans. Purification, properties and regulation of serine transacetylase, O-acetylserine sulphydrylase and beta-cystathionase (1977), Biochim. Biophys. Acta, 481, 246-265.
[Maruyama 1998] Maruyama, A.; Ishizawa, K.; Takagi, T.; Esashi, Y. Cytosolic beta-cyanoalanine synthase activity attributed to cysteine synthases in cocklebur seeds. Purification and characterization of cytosolic cysteine synthases (1998), Plant Cell Physiol., 39, 671-680.
[Droux 1998] Droux, M.; Ruffet, M.L.; Douce, R.; Job, D. Interactions between serine acetyltransferase and O-acetylserine (thiol) lyase in higher plants. Structural and kinetic properties of the free and bound enzymes (1998), Eur. J. Biochem., 255, 235-245.
[Noji 2002] Noji, M.; Saito, K. Molecular and biochemical analysis of serine acetyltransferase and cysteine synthase towards sulfur metabolic engineering in plants (2002), Amino Acids, 22, 231-243.
[Kredich 1971] Kredich, N.M.; Becker, M.A. Cysteine biosynthesis: serine transacetylase and O-acetylserine sulfhydrylase (1971), Methods Enzymol., 17 B, 459-470.
[Thompson 1968] Thompson, J.F.; Moore, D.P. Enzymatic synthesis of cysteine and S-methylcysteine in plant extracts (1968), Biochem. Biophys. Res. Commun., 31, 281-287.
[Becker 1969] Becker, M.A.; Kredich, N.M.; Tomkins, G.M. The purification and characterization of O-acetylserine sulfhydrylase-A from Salmonella typhimurium (1969), J. Biol. Chem., 244, 2418-2427.
[Yamagata 1974] Yamagata, S.; Takeshima, K.; Naiki, N. Evidence for the identity of O-acetylserine sulfhydrylase with O-acetylhomoserine sulfhydrylase in yeast (1974), J. Biochem., 75, 1221-1229.
[Ascano 1977] Ascano, A.; Nicholas, D.J.D. Purification and properties of O-acetyl-L-serine sulphhydrolase from wheat leaves (1977), Phytochemistry, 16, 889-893.
[Hock Ng 1978] Hock Ng, B.; Anderson, J.W. Chloroplast cysteine synthases of Trifolium repens and Pisum sativum (1978), Biochemistry, 17, 879-885.
[Yamagata 1980] Yamagata, S. Occurrence of low molecular weight O-acetylserine sulfhydrylase in the yeast Saccharomyces cerevisiae (1980), J. Biochem., 88, 1419-1423.
[Diessner 1981] Diessner, W.; Schmidt, A. Isoenzymes of cysteine synthase in the cyanobacterium Synechococcus 6301 (1981), Z. Pflanzenphysiol., 102, 57-68.
[Hensel 1981] Hensel, G.; Trueper, H.G. O-acetylserine sulfhydrylase and S-sulfocysteine synthase activities of Chromatium vinosum (1981), Arch. Microbiol., 130, 228-233.
[Yanase 1982a] Yanase, H.; Sakai, T.; Tonumura, K. Purification and crystallization of a beta-cyanoalanine-forming enzyme from Enterobacter sp. 10-1 (1982), Agric. Biol. Chem., 46, 355-361.
[Yanase 1982b] Yanase, H.; Sakai, T.; Tonomura, K. Some properties of a beta-cyanoalanine-forming enzyme of Enterobacter sp. 10-1 (1982), Agric. Biol. Chem., 46, 363-369.
[Hensel 1983] Hensel, G.; Trueper, H.G. O-Acetylserine sulfhydrylase and S-sulfocysteine synthase activities of Rhodospirillum tenue (1983), Arch. Microbiol., 134, 227-232.
[Rosichan 1983] Rosichan, J.L.; Blake, N.; Stallard, R.; Owais, W.M.; Kleinhofs, A.; Nilan, R.A. O-acetylserine (thiol)-lyase from barley converts sodium azide to a mutagenic metabolite (1983), Biochim. Biophys. Acta, 748, 367-373.
[Nakamura 1984] Nakamura, T.; Iwahashi, A.; Eguchi, Y. Enzymatic proof for the identity of the S-sulfocysteine synthase and cysteine synthase B of Salmonella typhimurium (1984), J. Bacteriol., 158, 1122-1127.
[Nagasawa 1985] Nagasawa, T.; Dhillon, G.S.; Ishii, T.; Yamada, H. Enzymatic synthesis of L-cysteine by O-acetylserine sulfhydrylase of 3-chloro-L-alanine resistant Bacillus sphaericus L-118 (1985), J. Bacteriol., 2, 365-367.
[Murakoshi 1985] Murakoshi, I.; Ikegami, F.; Kaneko, M. Purification and properties of cysteine synthase from Spinacia oleracea (1985), Phytochemistry, 24, 1907-1911.
[Ikegami 1988a] Ikegami, F.; Kaneko, M.; Kobori, M.; Murakoshi, I. Purification and characterization of cysteine synthase from Brassica juncea (1988), Phytochemistry, 27, 3379-3383.
[Ikegami 1988b] Ikegami, F.; Kaneko, M.; Kamiyama, H.; Murakoshi, I. Purification and characterization of cysteine synthases from Citrullus vulgaris (1988), Phytochemistry, 27, 697-701.
[Ikegami 1987] Ikegami, F.; Kaneko, M.; Lambein, F.; Kuo, Y.H.; Murakoshi, I. Difference between uracilylalanine synthases and cysteine synthases in Pisum sativum (1987), Phytochemistry, 26, 2699-2704.
[Leon 1953] Leon, J.; Romero, L.C.; Galvan, F.; Vega, J.M. Purification and physicochemical characterization of O-acetyl-L-serine sulfhydrylase from Chlamydomonas reinhardtii (1953), Plant Sci., 53, 93-99.
[Ostergaard 1998] Ostergaard, S.; Theilgaard, H.B.A.; Nielsen, J. Identification and purification of O-acetyl-L-serine sulphhydrylase in Penicillium chrysogenum (1998), Appl. Microbiol. Biotechnol., 50, 663-668.
[Yamaguchi 1995] Yamaguchi, T.; Masada, M. Comparative studies on cysteine synthase isozymes from spinach leaves (1995), Biochim. Biophys. Acta, 1251, 91-98.
[Ikegami 1993] Ikegami, F.; Itagaki, S.; Murakoshi, I. Purification and characterization of two forms of cysteine synthase from Allium tuberosum (1993), Phytochemistry, 32, 31-34.
[Leon 1991] Leon, J.; Vega, J.M. Separation and regulatory properties of O-acetyl-L-serine sulfhydrylase isoenzymes from Chlamydomonas reinhardtii (1991), Plant Physiol. Biochem., 29, 595-599.
[Roemer 1992] Roemer, S.; d'Harlingue, A.; Camara, B.; Schantz, R.; Kuntz, M. Cysteine synthase from Capsicum annuum chromoplasts. Characterization and cDNA cloning of an up-regulated enzyme during fruit development (1992), J. Biol. Chem., 267, 17966-17970.
[Yamaguchi 1998] Yamaguchi, T.; Zhu, X.; Masada, M. Purification and characterization of a novel cysteine synthase isozyme from spinach hydrated seeds (1998), Biosci. Biotechnol. Biochem., 62, 501-507.
[Droux 1992] Droux, M.; Martin, J.; Sajus, P.; Douce, R. Purification and characterization of O-acetylserine (thiol) lyase from spinach chloroplasts (1992), Arch. Biochem. Biophys., 295, 379-390.
[Tai 1993] Tai, C.H.; Nalabolu, S.R.; Jacobson, T.M.; Minter, D.E.; Cook, P.F. Kinetic mechanisms of the A and B isozymes of O-acetylserine sulfhydrylase from Salmonella typhimurium LT-2 using the natural and alternative reactants (1993), Biochemistry, 32, 6433-6442.
[Owais 1990] Owais, W.M.; Gharaibeh, R. Cloning of the E. coli O-acetylserine sulfhydrylase gene: ability of the clone to produce a mutagenic product from azide and O-acetylserine (1990), Mutat. Res., 245, 151-155.
[Warrilow 2000] Warrilow, A.G.S.; Hawkesford, M.J. Cysteine synthase (O-acetylserine (thiol) lyase) substrate specificities classify the mitochondrial isoform as a cyanoalanine synthase (2000), J. Exp. Bot., 51, 985-993.
[Romero 2001] Romero, L.C.; Dominguez-Solis, J.R.; Gutierrez-Alcala, G.; Gotor, C. Salt regulation of O-acetylserine(thiol)lyase in Arabidopsis thaliana and increased tolerance in yeast (2001), Plant Physiol. Biochem., 39, 643-647.
[Tai 2001] Tai, C.H.; Burkhard, P.; Gani, D.; Jenn, T.; Johnson, C.; Cook, P.F. Characterization of the allosteric anion-binding site of O-acetylserine sulfhydrylase (2001), Biochemistry, 40, 7446-7452.
[Mino 2000] Mino, K.; Yamanoue, T.; Sakiyama, T.; Eisaki, N.; Matsuyama, A.; Nakanishi, K. Effects of bienzyme complex formation of cysteine synthetase from Escherichia coli on some properties and kinetics (2000), Biosci. Biotechnol. Biochem., 64, 1628-1640.
[Mizuno 2002] Mizuno, Y.; Miyashita, Y.; Yamagata, S.; Iwama, T.; Akamatsu, T. Cysteine synthase of an extremely thermophilic bacterium, Thermus thermophilus HB8 (2002), Biosci. Biotechnol. Biochem., 66, 549-557.
[Borup 2000a] Borup, B.; Ferry, J.G. Cysteine biosynthesis in the Archaea: Methanosarcina thermophila utilizes O-acetylserine sulfhydrylase (2000), FEMS Microbiol. Lett., 189, 205-210.
[Mino 2003a] Mino, K.; Ishikawa, K. Characterization of a novel thermostable O-acetylserine sulfhydrylase from Aeropyrum pernix K1 (2003), J. Bacteriol., 185, 2277-2284.
[Borup 2000b] Borup, B.; Ferry, J.G. O-Acetylserine sulfhydrylase from Methanosarcina thermophila (2000), J. Bacteriol., 182, 45-50.
[Burandt 2002] Burandt, P.; Schmidt, A.; Papenbrock, J. Three O-acetyl-L-serine(thiol)lyase isoenzymes from Arabidopsis catalyse cysteine synthesis and cysteine desulfuration at different pH values (2002), J. Plant Physiol., 159, 111-119.
[Maruyama 2001] Maruyama, A.; Saito, K.; Ishizawa, K. beta-Cyanoalanine synthase and cysteine synthase from potato: molecular cloning, biochemical characterization, and spatial and hormonal regulation (2001), Plant Mol. Biol., 46, 749-760.
[Bettati 2000] Bettati, S.; Benci, S.; Campanini, B.; Raboni, S.; Chirico, G.; Beretta, S.; Schnackerz, K.D.; Hazlett, T.L.; Gratton, E.; Mozzarelli, A. Role of pyridoxal 5'-phosphate in the structural stabilization of O-acetylserine sulfhydrylase (2000), J. Biol. Chem., 275, 40244-40251.
[Daum 2003] Daum, S.; Tai, C.H.; Cook, P.F. Characterization of the S272A,D site-directed mutations of O-acetylserine sulfhydrylase: involvement of the pyridine ring in the alpha,beta-elimination reaction (2003), Biochemistry, 42, 106-113.
[Omura 2003] Omura, H.; Kuroda, M.; Kobayashi, M.; Shimizu, S.; Yoshida, T.; Nagasawa, T. Purification, characterization and gene cloning of thermostable O-acetyl-L-serine sulfhydrylase forming b-cyano-L-alanine (2003), J. Biosci. Bioeng., 95, 470-475.
[Saavedra 2004] Saavedra, C.P.; Encinas, M.V.; Araya, M.A.; Perez, J.M.; Tantalean, J.C.; Fuentes, D.E.; Calderon, I.L.; Pichuantes, S.E.; Vasquez, C.C. Biochemical characterization of a thermostable cysteine synthase from Geobacillus stearothermophilus V (2004), Biochimie, 86, 481-485.
[Wada 2004] Wada, M.; Awano, N.; Yamazawa, H.; Takagi, H.; Nakamori, S. Purification and characterization of O-acetylserine sulfhydrylase of Corynebacterium glutamicum (2004), Biosci. Biotechnol. Biochem., 68, 1581-1583.
[Campanini 2003] Campanini, B.; Raboni, S.; Vaccari, S.; Zhang, L.; Cook, P.F.; Hazlett, T.L.; Mozzarelli, A.; Bettati, S. Surface-exposed tryptophan residues are essential for O-acetylserine sulfhydrylase structure, function, and stability (2003), J. Biol. Chem., 278, 37511-37519.
[Bonner 2005] Bonner, E.R.; Cahoon, R.E.; Knapke, S.M.; Jez, J.M. Molecular basis of cysteine biosynthesis in plants: Structural and functional analysis of O-acetylserine sulfhydrylase from Arabidopsis thaliana (2005), J. Biol. Chem., 280, 38803-38813.
[Wirtz 2004] Wirtz, M.; Droux, M.; Hell, R. O-acetylserine (thiol) lyase: an enigmatic enzyme of plant cysteine biosynthesis revisited in Arabidopsis thaliana (2004), J. Exp. Bot., 55, 1785-1798.
[Liszewska 2005] Liszewska, F.; Gaganidze, D.; Sirko, A. Isolation of Nicotiana plumbaginifolia cDNAs encoding isoforms of serine acetyltransferase and O-acetylserine (thiol) lyase in a yeast two-hybrid system with Escherichia coli cysE and cysK genes as baits (2005), Acta Biochim. Pol., 52, 117-128.
[Rabeh 2005] Rabeh, W.M.; Alguindigue, S.S.; Cook, P.F. Mechanism of the addition half of the O-acetylserine sulfhydrylase-A reaction (2005), Biochemistry, 44, 5541-5550.
[Westrop 2006] Westrop, G.D.; Goodall, G.; Mottram, J.C.; Coombs, G.H. Cysteine biosynthesis in Trichomonas vaginalis involves cysteine synthase utilizing O-phosphoserine (2006), J. Biol. Chem., 281, 25062-25075.
[Schnell 2007] Schnell, R.; Oehlmann, W.; Singh, M.; Schneider, G. Structural insights into catalysis and inhibition of O-acetylserine sulfhydrylase from Mycobacterium tuberculosis: Crystal structures of the enzyme - alpha -aminoacrylate intermediate and an enzyme-inhibitor complex (2007), J. Biol. Chem., 282, 23473-23481.
[Meerak 2006] Meerak, J.; Akaracharanya, A.; Leepipatpiboon, N.; Chadchawan, S.; Kaothien-Nakayama, P.; Shinmyo, A.; Sano, H. Simultaneous expression of serine acetyltransferase and cysteine synthase results in enhanced sulfate uptake and increased biomass in Ipomaea aquatica (2006), Plant Biotechnol., 23, 185-189.
[Zhao 2006] Zhao, C.; Kumada, Y.; Imanaka, H.; Imamura, K.; Nakanishi, K. Cloning, overexpression, purification, and characterization of O-acetylserine sulfhydrylase-B from Escherichia coli (2006), Protein Expr. Purif., 47, 607-613.
[Tai 2008a] Tai, C.H.; Rabeh, W.M.; Guan, R.; Schnackerz, K.D.; Cook, P.F. Role of histidine-152 in cofactor orientation in the PLP-dependent O-acetylserine sulfhydrylase reaction (2008), Arch. Biochem. Biophys., 472, 115-125.
[Tai 2008b] Tai, C.H.; Rabeh, W.M.; Guan, R.; Schnackerz, K.D.; Cook, P.F. Effect of mutation of lysine-120, located at the entry to the active site of O-acetylserine sulfhydrylase-A from Salmonella typhimurium (2008), Biochim. Biophys. Acta, 1784, 629-637.
[Zocher 2007] Zocher, G.; Wiesand, U.; Schulz, G.E. High resolution structure and catalysis of O-acetylserine sulfhydrylase isozyme B from Escherichia coli (2007), FEBS J., 274, 5382-5389.
[Guan 2009] Guan, R.; Nimmo, S.A.; Schnackerz, K.D.; Cook, P.F. (31)P NMR studies of O-acetylserine sulfhydrylase-B from Salmonella typhimurium (2009), Arch. Biochem. Biophys., 487, 85-90.
[Salsi 2010b] Salsi, E.; Bayden, A.S.; Spyrakis, F.; Amadasi, A.; Campanini, B.; Bettati, S.; Dodatko, T.; Cozzini, P.; Kellogg, G.E.; Cook, P.F.; Roderick, S.L.; Mozzarelli, A. Design of O-acetylserine sulfhydrylase inhibitors by mimicking nature (2010), J. Med. Chem., 53, 345-356.
[Bermudez 2010] Bermudez, M.A.; Paez-Ochoa, M.A.; Gotor, C.; Romero, L.C. Arabidopsis S-sulfocysteine synthase activity is essential for chloroplast function and long-day light-dependent redox control (2010), Plant Cell, 22, 403-416.
[Zhang 2008b] Zhang, C.; Meng, Q.; Zhang, M.; Huang, F.; Gai, J.; Yu, D. Characterization of O-acetylserine(thiol)lyase-encoding genes reveals their distinct but cooperative expression in cysteine synthesis of soybean [Glycine max (L.) Merr.] (2008), Plant Mol. Biol. Rep., 26, 277-291.
[Uda 2013] Uda, N.; Matoba, Y.; Kumagai, T.; Oda, K.; Noda, M.; Sugiyama, M . Establishment of an in vitro D-cycloserine-synthesizing system by using O-ureido-L-serine synthase and D-cycloserine synthetase found in the biosynthetic pathway (2013), Antimicrob. Agents Chemother., 57, 2603-2612.
[Bogicevic 2012] Bogicevic, B.; Berthoud, H.; Portmann, R.; Meile, L.; Irmler, S. CysK from Lactobacillus casei encodes a protein with O-acetylserine sulfhydrylase and cysteine desulfurization activity (2012), Appl. Microbiol. Biotechnol., 94, 1209-1220.
[Nakamura 2012] Nakamura, T.; Kawai, Y.; Kunimoto, K.; Iwasaki, Y.; Nishii, K.; Kataoka, M.; Ishikawa, K. Structural analysis of the substrate recognition mechanism in O-phosphoserine sulfhydrylase from the hyperthermophilic archaeon Aeropyrum pernix K1 (2012), J. Mol. Biol., 422, 33-44.
[Yafuso 2014] Yafuso, J.T.; Negi, V.S.; Bingham, J.P.; Borthakur, D. An O-acetylserine (thiol) lyase from Leucaena leucocephala is a cysteine synthase but not a mimosine synthase (2014), Appl. Biochem. Biotechnol., 173, 1157-1168.
[Nakamura 2015] Nakamura, T.; Asai, S.; Nakata, K.; Kunimoto, K.; Oguri, M.; Ishikawa, K. Thermostability and reactivity in organic solvent of O-phospho-L-serine sulfhydrylase from hyperthermophilic archaeon Aeropyrum pernix K1 (2015), Biosci. Biotechnol. Biochem., 79, 1280-1286.
[Uda 2015] Uda, N.; Matoba, Y.; Oda, K.; Kumagai, T.; Sugiyama, M. The structural and mutational analyses of O-ureido-L-serine synthase necessary for D-cycloserine biosynthesis (2015), FEBS J., 282, 3929-3944.
[Devi 2017] Devi, S.; Abdul Rehman, S.A.; Tarique, K.F.; Gourinath, S. Structural characterization and functional analysis of cystathionine beta-synthase an enzyme involved in the reverse transsulfuration pathway of Bacillus anthracis (2017), FEBS J., 284, 3862-3880 .
[Matoba 2017] Matoba, Y.; Yoshida, T.; Izuhara-Kihara, H.; Noda, M.; Sugiyama, M. Crystallographic and mutational analyses of cystathionine beta-synthase in the H2S-synthetic gene cluster in Lactobacillus plantarum (2017), Protein Sci., 26, 763-783 .
[Mothersole 2019] Mothersole, R.; Wolthers, K. Structural and kinetic insight into the biosynthesis of H2S and L-lanthionine from L-cysteine by a pyridoxal L-phosphate-dependent enzyme from Fusobacterium nucleatum (2019), Biochemistry, 58, 3592-3603 .
[Singh 2016] Singh, K.; Singh, K.P.; Equbal, A.; Suman, S.S.; Zaidi, A.; Garg, G.; Pandey, K.; Das, P.; Ali, V. Interaction between cysteine synthase and serine O-acetyltransferase proteins and their stage specific expression in Leishmania donovani (2016), Biochimie, 131, 29-44 .
[Franko 2018] Franko, N.; Grammatoglou, K.; Campanini, B.; Costantino, G.; Jirgensons, A.; Mozzarelli, A. Inhibition of O-acetylserine sulfhydrylase by fluoroalanine derivatives (2018), J. Enzyme Inhib. Med. Chem., 33, 1343-1351 .
[Wang 2020] Wang, C.; Zheng, L.; Tang, Z.; Sun, S.; Ma, J.F.; Huang, X.Y.; Zhao, F.J. OASTL-A1 functions as a cytosolic cysteine synthase and affects arsenic tolerance in rice (2020), J. Exp. Bot., 71, 3678-3689 .
[Harun-Ur-Rashid 2018] Harun-Ur-Rashid, M.H.; Iwasaki, H.; Oogai, S.; Fukuta, M.; Parveen, S.; Hossain, M.A.; Anai, T.; Oku, H. Molecular characterization of cytosolic cysteine synthase in Mimosa pudica (2018), J. Plant Res., 131, 319-329 .
[Harun-Ur-Rashid 2020] Harun-Ur-Rashid, M.; Oogai, S.; Parveen, S.; Inafuku, M.; Iwasaki, H.; Fukuta, M.; Amzad Hossain, M.; Oku, H. Molecular cloning of putative chloroplastic cysteine synthase in Leucaena leucocephala (2020), J. Plant Res., 133, 95-108 .
[Shen 2019] Shen, J.; Su, Y.; Zhou, C.; Zhang, F.; Zhou, H.; Liu, X.; Wu, D.; Yin, X.; Xie, Y.; Yuan, X. A putative rice l-cysteine desulfhydrase encodes a true L-cysteine synthase that regulates plant cadmium tolerance (2019), Plant Growth Regul., 89, 217-226 .